# TMEM175 potassium channel family protein
KEGG ortholog K24915
Symbol: TMEM175

Pathways:
- Lysosome (map04142)

Functional classification:
- KEGG Orthology (KO) > Brite Hierarchies > Protein families: signaling and cellular processes > Transporters
- Transporters > Other transporters > Pores ion channels

Genes in model organisms:
- Homo sapiens (human): TMEM175
- Mus musculus (house mouse): Tmem175
- Rattus norvegicus (rat): Tmem175
- Danio rerio (zebrafish): tmem175

Cross-references:
- GO: 0022841
- TC: 1.A.78

References:
- Oh S et al. Gating and selectivity mechanisms for the lysosomal K(+) channel TMEM175. Elife 9:e53430 (2020) doi:10.7554/eLife.53430
- Lee C et al. The lysosomal potassium channel TMEM175 adopts a novel tetrameric architecture. Nature 547:472-475 (2017) doi:10.1038/nature23269
